SF3B1
Type: protein
Organism: Homo sapiens
Identifier: O75533
Protein name: Splicing factor 3B subunit 1

Targets:
- SF3B1 up-regulates Differentiation (phenotype) (indirect). PMID 25428262
- SF3B1 up-regulates Proliferation (phenotype) (indirect). PMID 25428262
- SF3B1 is a component of B-WICH complex (complex). PMID 21559432
- SF3B1 is a component of SF3b (complex). PMID 32140746
- SF3B1 is a component of U2 snRNP complex (complex). PMID 30765414